Relations of Homo sapiens DGAT1 in HumanCyc, through Pathway Commons
The pairs below are inferred automatically from reactions and complexes. Any citations are for those, not for the pair itself.

DGAT1 catalyses a step that follows the step catalysed by CEL; LIPC; LIPE [PMID 8812477]; LIPF; LIPG; LPL [PMID 1969408, 11481335]; PLCB1; PLCB2 [PMID 1644792]; PLCB3 [PMID 1644792, 2167438, 7607669, 7612006, 7633416, 7789993 and 17 more]; PLCB4 [PMID 1644792, 2167438, 7607669, 7612006, 7633416, 7789993 and 17 more]; PLCD1 [PMID 1644792, 2167438, 7607669, 7612006, 7633416, 7789993 and 18 more]; PLCD3 [PMID 1644792, 2167438, 7607669, 7612006, 7633416, 7789993 and 17 more]; PLCD4 [PMID 1644792, 2167438, 7607669, 7612006, 7633416, 7789993 and 21 more]; PLCE1 [PMID 1644792, 2167438, 7607669, 7612006, 7633416, 7789993 and 17 more]; PLCG1 [PMID 1644792, 2167438, 7607669, 7612006, 7633416, 7789993 and 17 more]; PLCG2 [PMID 1644792, 2167438, 7607669, 7612006, 7633416, 7789993 and 19 more]; PLCH1 [PMID 1644792, 2167438, 7607669, 7612006, 7633416, 7789993 and 17 more]; PLCH2 [PMID 1644792, 2167438, 7607669, 7612006, 7633416, 7789993 and 17 more]; PLCZ1 [PMID 1644792, 2167438, 7607669, 7612006, 7633416, 7789993 and 17 more]; PNLIP [PMID 10769148]; PNLIPRP2; PNLIPRP3; PNPLA2 [PMID 9756920, 11481335, 14521909, 15364929, 15671038, 20034933 and 1 more]; PNPLA3 [PMID 9756920, 11481335, 14521909, 15364929, 15671038, 20034933 and 1 more]; PNPLA4 [PMID 11481335, 11672446, 14521909, 15364929, 17603008].
DGAT1 catalyses a step that follows the step catalysed by SAMD8 [PMID 9756920, 11481335, 14521909, 15671038, 19506037, 28120887 and 1 more]; SGMS1 [PMID 11481335, 14685263, 17449912]; SGMS2.
DGAT1 catalyses a step that precedes the step catalysed by AACS [PMID 7061490, 9756920, 10843999, 11481335, 11672446, 12623130 and 4 more]; ABHD14B [PMID 31478652]; ACAA1 [PMID 6766863, 11330072]; ACAA2 [PMID 18371312]; ACAT1 [PMID 5725512, 17371050]; ACAT2 [PMID 11481335, 15733928]; ACLY [PMID 1371749, 2295639, 9756920, 11481335, 11672446, 14521909 and 8 more]; ACSBG1 [PMID 9756920, 10954726, 11481335, 11672446, 12975357, 14521909 and 2 more]; ACSBG2 [PMID 9756920, 10954726, 11481335, 11672446, 12975357, 14521909 and 4 more]; ACSF3 [PMID 21846720]; ACSL1 [PMID 1531127, 9756920, 10548543, 11481335, 11672446, 14521909 and 4 more]; ACSL3 [PMID 1531127, 9756920, 10548543, 11481335, 11672446, 11889465 and 8 more]; ACSL6 [PMID 9756920, 10548543, 11481335, 11672446, 14521909, 15655248 and 3 more]; ACSM1 [PMID 10434065, 11470804]; ACSM3; ACSM4; ACSM5; ACSM6; ACSS1; ACSS2 [PMID 9756920, 10843999, 11481335, 11672446, 12623130, 14521909 and 1 more]; ACSS3; ALDH1B1; ALDH3A1 [PMID 6884990, 11481335, 12810727]; ALDH3B1 [PMID 6884990, 11481335, 12810727]; ALDH3B2 [PMID 6884990, 11481335, 12810727].
DGAT1 catalyses a step that precedes the step catalysed by ALDH6A1 [PMID 1527093, 10947204]; BCKDHA [PMID 2365818, 3718468, 9621512]; BCKDHB [PMID 2365818, 3718468, 9621512]; CEL; CPT1A [PMID 44, 3955080, 7551818, 7977144, 8214594, 8491807 and 30 more]; CPT1B [PMID 44, 3955080, 7551818, 7977144, 8214594, 8491807 and 30 more]; CPT1C [PMID 44, 3955080, 7551818, 7977144, 8214594, 8491807 and 29 more]; CPT2 [PMID 44, 1528846, 3955080, 7551818, 7977144, 8214594 and 30 more]; DBT [PMID 2365818, 3718468, 9621512]; DHTKD1 [PMID 23141293]; DLD [PMID 2365818, 3718468, 9621512]; HADHB [PMID 7639525]; LIPC; LIPE [PMID 8812477]; LIPF; LIPG; LPL [PMID 1969408, 11481335]; PNLIP [PMID 10769148]; PNLIPRP2; PNLIPRP3; PNPLA2 [PMID 9756920, 11481335, 14521909, 15364929, 15671038, 20034933 and 1 more]; PNPLA3 [PMID 9756920, 11481335, 14521909, 15364929, 15671038, 20034933 and 1 more]; PNPLA4 [PMID 11481335, 11672446, 14521909, 15364929, 17603008]; SCP2 [PMID 10706581]; SLC27A2 [PMID 9756920, 10198260, 10479480, 10749848, 11481335, 11591435 and 10 more].
DGAT1 catalyses a step that precedes the step catalysed by SLC27A4 [PMID 9, 2009, 10518211, 11481335, 12856180, 15653672 and 5 more]; SLC27A5 [PMID 9756920, 10479480, 10749848, 11481335, 11672446, 11980911 and 6 more].